probable transcriptional regulator (PA1145)

Organism: Pseudomonas aeruginosa PAO1
Location: Cytoplasmic
General function: regulation of transcription, DNA-templated
Specific function: sequence-specific DNA binding transcription factor activity